Ortholog: A-kinase anchor protein 4
KEGG ortholog K16521
Symbol: AKAP4

## Functional classification
KEGG Orthology (KO) > Brite Hierarchies > Protein families: signaling and cellular processes > Cilium and associated proteins
Cilium and associated proteins > Motile cilia and associated proteins > Sperm associated proteins

## Genes in model organisms
Homo sapiens (human): AKAP4
Mus musculus (house mouse): Akap4
Rattus norvegicus (rat): Akap4

## Cross-references
GO: 0051018

## References
Miki K et al. Targeted disruption of the Akap4 gene causes defects in sperm flagellum and motility. Dev Biol 248:331-42 (2002) doi:10.1006/dbio.2002.0728
Saini S et al. Gene silencing of A-kinase anchor protein 4 inhibits cervical cancer growth in vitro and in vivo. Cancer Gene Ther 20:413-20 (2013) doi:10.1038/cgt.2013.32
